RBKS (Homo sapiens): relations recorded in KEGG
Pathway Commons derived these pairs by rule from the database's reactions. Any PMIDs belong to those reactions, and may not test the pair.

RBKS catalyses a step that follows the step catalysed by ADPRM; HPRT1; NUDT5; NUDT9; PNP.
RBKS catalyses a step that precedes the step catalysed by HPRT1; PNP.